4-acetyloxybenzenesulfonic acid (cpd33073) in ModelSEED biochemistry

formula C8H7O5S, charge -1, mass 215.2; SMILES CC(=O)Oc1ccc(S(=O)(=O)[O-])cc1; InChIKey PCWITQSPDHVTKN-UHFFFAOYSA-M

Synonyms: 4-sulfophenyl acetate

MetaCyc CPD-16867

Formed in:
- NADPH + O2 + H+ + 4-acetylbenzenesulfonate => H2O + NADP + 4-acetyloxybenzenesulfonic acid (rxn40819)
Consumed in:
- H2O + 4-acetyloxybenzenesulfonic acid => Acetate + H+ + Phenolsulfonic acid (rxn43056)